Organism: Macaca fascicularis (Crab-eating macaque) (Cynomolgus monkey)

Sub-pathway: L-arginine and fumarate from (N(omega)-L-arginino)succinate
Step 1 of 1: Argininosuccinate lyase, gene ASL, UniProt Q60HH3, EC 4.3.2.1
  2-(N(omega)-L-arginino)succinate <=> fumarate + L-arginine [RHEA:24020]
  Regulation: Enzyme activity is regulated by acetylation.
  Evidence for the pathway: by similarity

Pathway: urea cycle (nitrogen metabolism) in Macaca fascicularis (Crab-eating macaque) (Cynomolgus monkey).
